Pefloxacin
KEGG drug group DG00618

Class
* Antibacterial
* DG01550  Quinolone
* DG01549  Fluoroquinolone

Members
* D02306  Pefloxacin (USAN/INN)
* D02307  Pefloxacin mesylate (USAN)

Comment
* ATC code: J01MA03
